MNXR187055: double-stranded uracil-DNA glycosylase

Reaction: Modified-Bases (MNXM1101126) + DNA-containing-abasic-Sites (MNXM738921) = DNA containing a base with lesion (MNXM17339) + H2O (WATER)
Not balanced or not checked.
EC numbers: 3.2.2.28 (double-stranded uracil-DNA glycosylase)

The same reaction in each source database:
- ModelSEED rxn46760: H2O + DNA containing a base with lesion = DNA-containing-abasic-Sites + Modified-Bases
